CEP290: pathway-derived functional interactions
Reactome functional interaction network. Organism: Homo sapiens.

CEP290 acts on [catalysis] RAB8A.
CEP290 is acted on by [activation] SEPTIN2.
CEP290 is acted on by [catalysis, same complex, shared input] PLK1.
CEP290 is acted on by [expression control] ETS1.
CEP290 is functionally linked, without direction, to [same complex, shared input] AHI1, AJUBA, B9D1, B9D2, BORA, C2CD3, CC2D2A, CEP164, CEP83, CEP89, FBF1, HMMR, MARK4, MKS1, MZT1, MZT2A, MZT2B, NEDD1, NME7, NPHP1, NPHP4, NUMA1, RAB11A, RAB3IP, RPGRIP1L, SCLT1, TCTN1, TCTN2, TCTN3, TMEM216, TMEM67, TPX2, TTBK2, TUBG1, TUBG2, TUBGCP2, TUBGCP3, TUBGCP4, TUBGCP5, TUBGCP6.
CEP290 is functionally linked, without direction, to [same complex] ACTR1A, AKAP9, ALMS1, AURKA, CCP110, CDK1, CDK5RAP2, CEP131, CEP135, CEP152, CEP162, CEP192, CEP250, CEP41, CEP43, CEP57, CEP63, CEP70, CEP72, CEP76, CEP78, CEP97, CETN2, CKAP5, CLASP1, CNTRL, CPAP, CSNK1D, CSNK1E, DCTN1, DCTN2, DCTN3, DYNC1H1, DYNC1I2, DYNLL1, HAUS1, HAUS2, HAUS3, HAUS4, HAUS5, HAUS6, HAUS7, HAUS8, HSP90AA1, IQCB1, KIF24, MAPRE1, NDE1, NEK2, NINL, ODF2, OFD1, PAFAH1B1, PCM1, PCNT, PLK4, PPP2R1A, PRKACA, PRKAR2B, SDCCAG8, SFI1, SSNA1, TUBA1A, TUBA4A, TUBB, TUBB4A, TUBB4B, YWHAE, YWHAG.